A human gene variant entry

Variations:
mutations; OmimVar: 603295

Networks:
TGFB signaling (nt06507)

Diseases:
Primary pulmonary hypertension (H01619)

This variant is SMAD9 mutation.
KEGG variant 4093v1, Homo sapiens
Type: Loss of function
Gene: SMAD9  SMAD family member 9

References:
Southgate L et al. Molecular genetic framework underlying pulmonary arterial hypertension. Nat Rev Cardiol 17:85-95 (2020) PMID:31406341
Morrell NW et al. Genetics and genomics of pulmonary arterial hypertension. Eur Respir J 53:1801899 (2019) PMID:30545973
